A KEGG ortholog group

Pathways
- Ribosome (map03010)

Functional classification
- KEGG Orthology (KO) > Brite Hierarchies > Protein families: genetic information processing > Ribosome
- Ribosome > Ribosomal proteins > Mitochondria/ Chloroplast > Large subunit
- Ribosomal proteins [br01610.html] > Ribosomal proteins in prokaryotes and eukaryotes

This ortholog is large subunit ribosomal protein L42.
KEGG ortholog K17423
Symbol: MRPL42

Genes in model organisms
- Homo sapiens (human): MRPL42
- Mus musculus (house mouse): Mrpl42
- Drosophila melanogaster (fruit fly): mRpL42
- Caenorhabditis elegans (nematode): mrpl-42
- Rattus norvegicus (rat): Mrpl42l1, Mrpl42
- Danio rerio (zebrafish): mrpl42

Cross-references
- GO: 0005762

References
- Koc EC et al. The large subunit of the mammalian mitochondrial ribosome. Analysis of the complement of ribosomal proteins present. J Biol Chem 276:43958-69 (2001) PMID:11551941
